Unfolded Protein Response
Key event 1512, AOP-Wiki

Level of organisation: Molecular
Upstream events: Protein Adduct Formation; Increase, Oxidative Stress; Accumulation of misfolded proteins; Endoplasmic reticulum stress
Downstream events: General Apoptosis; Apoptosis; Activation, caspases

Part of:
- CYP2E1 activation and formation of protein adducts leading to neurodegeneration (AOP 260, as key event)
- Inhibition of N-linked glycosylation leads to liver injury (AOP 285, as key event)
- Calcium overload in dopaminergic neurons of the substantia nigra leading to parkinsonian motor deficits (AOP 464, as key event)

How it works:
The endoplasmic reticulum is responsible for the synthesis of proteins that are secreted from the cell. The folding of these proteins inside the endoplasmic reticulum is a precise mechanism, however the folding capacity is limited. Building block for the folding of the proteins are chaperones and foldases. Stress in the endoplasmic reticulum starts when the demand for protein folding increases over the protein folding capacity. Another factor is the accumulation of unfolded proteins in the endoplasmic reticulum which can cause stress. The stress leads to the activation of the UPR. Three effectors are released: ATF6, IRE1 and PERK. During the release chaperone BiP (GRP78) is removed from the effectors which maintain them in inactive state. The role of the unfolded protein response is to maintain the protein homeostasis in the endoplasmic reticulum.
Description from EU-ToxRisk:
Activation of UPR sensors (IRE1/PERK/ATF6) -> activation of transcription factors (XBP1/ATF4/ATF6f) -> activation of downstream targets (CHOP &Bip)​

How it is measured or detected:
GRP78 can be used as a biomarker for endoplasmic stress and as discussed before this protein is released from the effector when the unfolded protein reaction occurs. The detection of the GRP78 protein is possible with the use of 2D gel electrophoresis in combination with proteomics. Proteins are extracted from cells, which were incubated with a toxicant, and sampled on the 2D gel. Separation is done based on the protein size and the pH value. Because of the low abundance the GRP78 protein can also be made visible with immunohistochemistry and imaging using an anti-GRP78 antibody. The protein of interest form the 2D gel can be purified and cleaned for the identification with mass spectrometry.
Description from EU-ToxRisk:
Activation of the sensors, transcription factors and targets can be measured through several assays (Takayanagi, et al 2013) and fluorescent reporter cell lines (Wink et al., 2014)​

References:
Yang, F. & Luo, J. Endoplasmic reticulum stress and ethanol neurotoxicity. Biomolecules 5, 2538–2553 (2015).
Guan, M. et al. MDA-9 and GRP78 as potential diagnostic biomarkers for early detection of melanoma metastasis. Tumour Biol. 36, 2973–82 (2015).
Foufelle, F. & Fromenty, B. Role of endoplasmic reticulum stress in drug-induced toxicity. Pharmacol. Res. Perspect. 4, e00211 (2016).
Takayanagi, S., Fukuda, R., Takeuchi, Y., Tsukada, S., & Yoshida, K. (2013). Gene regulatory network of unfolded protein response genes in endoplasmic reticulum stress. Cell Stress and Chaperones, 18(1), 11–23. https://doi.org/10.1007/s12192-012-0351-5
Wink, S., Hiemstra, S., Huppelschoten, S., Danen, E., Niemeijer, M., Hendriks, G., … Van De Water, B. (2014). Quantitative high content imaging of cellular adaptive stress response pathways in toxicity for chemical safety assessment. Chemical Research in Toxicology, 27(3), 338–355. https://doi.org/10.1021/tx4004038